inulin degradation

Organisms with evidence: not recorded in this copy
Source: MetaCyc

Identifier: PWY-8314
Pathway class: Polysaccharide Degradation
Expected taxonomic range: Bacteria

Reactions in order:
1. an inulin => an inulin + α-D-fructofuranose β-D-fructofuranose 1,2':2,3'-dianhydride (EC 4.2.2.18; 4.2.2.18-RXN)
   enzyme: inulin fructotransferase (DFA-III-forming), gene not recorded
2. α-D-fructofuranose β-D-fructofuranose 1,2':2,3'-dianhydride + H2O => inulobiose (EC 4.2.1.178; RXN-22585)
   enzyme: DFA-IIIase, gene not recorded
3. inulobiose + H2O => 2 D-fructofuranose (EC 3.2.1.26; RXN-22587)
   no enzyme is linked to this step in the database
